Organism: Staphylococcus epidermidis (strain ATCC 12228 / FDA PCI 1200)

Member: N-acetylmuramic acid 6-phosphate etherase, gene murQ (SE_1889), UniProt Q8CRD9, EC 4.2.1.126
  N-acetyl-D-muramate 6-phosphate + H2O = N-acetyl-D-glucosamine 6-phosphate + (R)-lactate [RHEA:26410]
  Evidence for the pathway: by sequence model

Pathway: N-acetylmuramate degradation (amino-sugar metabolism) in Staphylococcus epidermidis (strain ATCC 12228 / FDA PCI 1200).
